Proposed anticancer mechanisms of itraconazole
Therapeutic Effects of Repurposed Therapies in Non-Small Cell Lung Cancer: What Is Old Is New Again. Ashish Saxena, et al. Oncologist. 2015 Aug;20(8):934-945. PMC4524771, F4

Proposed anticancer mechanisms of itraconazole. Itraconazole can inhibit cholesterol trafficking and release from endosomes/lysosomes, leading to hyperaccumulation of cholesterols in those organelles. This is thought to interfere with the mTOR and angiogenesis pathways in endothelial cells. Itraconazole also inhibits smoothened activation in the hedgehog signaling pathway, which is known to be upregulated in lung cancer cells. Reproduced from [] with permission from the publisher.Abbreviations: LDL, low-density lipoprotein; mTOR, mammalian target of rapamycin; VEGFR2, vascular endothelial growth factor receptor 2; SMO, smoothened.
